LPS lipid A biosynthesis in Zymomonas mobilis subsp. mobilis (strain ATCC 31821 / ZM4 / CP4)

Class: Bacterial outer membrane biogenesis

Member: Bifunctional protein GlmU, gene glmU (ZMO0498), UniProt Q5NQ83, EC 2.7.7.23, 2.3.1.157
  alpha-D-glucosamine 1-phosphate + acetyl-CoA = N-acetyl-alpha-D-glucosamine 1-phosphate + CoA + H(+) [RHEA:13725]
  N-acetyl-alpha-D-glucosamine 1-phosphate + UTP + H(+) = UDP-N-acetyl-alpha-D-glucosamine + diphosphate [RHEA:13509]
  Cofactors: Mg(2+)
  Location: Cytoplasm
  Evidence for the pathway: by sequence model
